A human disease entry

Genes
KYNU (kynureninase)

Pathways
Tryptophan metabolism (hsa00380)

Networks
Lysine degradation (nt06036)

Name of this disease: Hydroxykynureninuria
KEGG disease H01583
Also called: Xanthurenic aciduria; Kynureninase deficiency
Category: Inherited metabolic disorder

Hydroxykynureninuria, also known as xanthurenic aciduria is autosomal recessive disorder of tryptophan metabolism. It is characterized by excessive output of xanthutrenic acid, 3-hydroxykynurenine, and kynurenine in urine. This disease is caused by homozygous mutation in the KYNU gene, which encodes kynureninase. Kynureninase is an enzyme in the catabolic pathway of tryptophan metabolism. Some of these deficiencies lead to pellagra or mild pellagra-like symptoms, while it was reported in some patients no symptom of niacin deficiency was observed. The different clinical outcomes could be explained by differences in the intake of niacin. The sufficient intake of niacin could prevent depletion in some patients despite their impaired niacin synthesis.

Classification
Human diseases in ICD-11 classification > 05 Endocrine, nutritional or metabolic diseases > Metabolic disorders > Inborn errors of metabolism > 5C50  Inborn errors of amino acid or other organic acid metabolism
Pathway-based classification of diseases > Amino acid metabolism > nt06036  Lysine degradation

Comment
See also H01582 Pellagra.

Cross-references
ICD-11: 5C50.3
MeSH: C536081
OMIM: 236800

References
Christensen M et al. Xanthurenic aciduria due to a mutation in KYNU encoding kynureninase. J Inherit Metab Dis 30:248-55 (2007) doi:10.1007/s10545-007-0396-2
